Protein: ubp9 (part 1 of 2)
Species: Schizosaccharomyces pombe
Database: Gene Ontology annotations (PomBase)
Regulator gene: SPBC1703.12, ubiquitin hydrolase Ubp9

Targets (325):
- gls2 (SPAC1002.03c), glucan 1,3-alpha-glucosidase Gls2: target of metal-dependent deubiquitinase activity, high-throughput mutant phenotype, PMID 26412298
- psp3 (SPAC1006.01), serine protease Psp3: target of metal-dependent deubiquitinase activity, high-throughput mutant phenotype, PMID 26412298
- rps1502 (SPAC1071.07c), 40S ribosomal protein uS19: target of metal-dependent deubiquitinase activity, high-throughput mutant phenotype, PMID 26412298
- cts1 (SPAC10F6.03c), CTP synthase Cts1: target of metal-dependent deubiquitinase activity, high-throughput mutant phenotype, PMID 26412298
- vip1 (SPAC10F6.06), RNA-binding protein Vip1: target of metal-dependent deubiquitinase activity, high-throughput mutant phenotype, PMID 26412298
- caa1 (SPAC10F6.13c), aspartate aminotransferase: target of metal-dependent deubiquitinase activity, high-throughput mutant phenotype, PMID 26412298
- cdc42 (SPAC110.03), Rho family GTPase Cdc42: target of metal-dependent deubiquitinase activity, high-throughput mutant phenotype, PMID 26412298
- pub1 (SPAC11G7.02), HECT-type ubiquitin-protein ligase E3 Pub1: target of metal-dependent deubiquitinase activity, high-throughput mutant phenotype, PMID 26412298
- rpl3002 (SPAC1250.05), 60S ribosomal protein eL30: target of metal-dependent deubiquitinase activity, high-throughput mutant phenotype, PMID 26412298
- miy1 (SPAC12G12.11c), cysteine-type deubiquitinase Miy1: target of metal-dependent deubiquitinase activity, high-throughput mutant phenotype, PMID 26412298
- rps101 (SPAC13G6.02c), 40S ribosomal protein eS1: target of metal-dependent deubiquitinase activity, high-throughput mutant phenotype, PMID 26412298
- crb3 (SPAC13G7.08c), rixosome complex WD repeat subunit Crb3: target of metal-dependent deubiquitinase activity, high-throughput mutant phenotype, PMID 26412298
- vtc2 (SPAC14C4.11), polyphosphate synthetase: target of metal-dependent deubiquitinase activity, high-throughput mutant phenotype, PMID 26412298
- atp1 (SPAC14C4.14), F1F0 ATP synthase subunit alpha: target of metal-dependent deubiquitinase activity, high-throughput mutant phenotype, PMID 26412298
- bud6 (SPAC15A10.16), actin-interacting protein 3: target of metal-dependent deubiquitinase activity, high-throughput mutant phenotype, PMID 26412298
- seh1 (SPAC15F9.02), GATOR2-SEACAT complex WD repeat subunit Seh1: target of metal-dependent deubiquitinase activity, high-throughput mutant phenotype, PMID 26412298
- vph1 (SPAC16E8.07c), V-type ATPase V0 subunit a: target of metal-dependent deubiquitinase activity, high-throughput mutant phenotype, PMID 26412298
- SPOM_SPAC16E8.13 (SPAC16E8.13), ubiquitin-protein ligase E3: target of metal-dependent deubiquitinase activity, high-throughput mutant phenotype, PMID 26412298
- tif45 (SPAC16E8.15), translation initiation factor eIF4E tif45: target of metal-dependent deubiquitinase activity, high-throughput mutant phenotype, PMID 26412298
- met14 (SPAC1782.11), adenylyl-sulfate kinase: target of metal-dependent deubiquitinase activity, high-throughput mutant phenotype, PMID 26412298
- bsu1 (SPAC17A2.01), vitatmin B6 import carrier Bsu1: target of metal-dependent deubiquitinase activity, high-throughput mutant phenotype, PMID 26412298
- ucp7 (SPAC17A5.12), UBA/TPR/DNAJ domain protein Ucp7: target of metal-dependent deubiquitinase activity, high-throughput mutant phenotype, PMID 26412298
- sec62 (SPAC17G6.09), translocation subcomplex subunit Sec62: target of metal-dependent deubiquitinase activity, high-throughput mutant phenotype, PMID 26412298
- dma1 (SPAC17G8.10c), mitotic spindle checkpoint ubiquitin ligase Dma1: target of metal-dependent deubiquitinase activity, high-throughput mutant phenotype, PMID 26412298
- imt3 (SPAC17G8.11c), mannosyltransferase Imt3: target of metal-dependent deubiquitinase activity, high-throughput mutant phenotype, PMID 26412298
- pro2 (SPAC17H9.13c), glutamate 5-kinase: target of metal-dependent deubiquitinase activity, high-throughput mutant phenotype, PMID 26412298
- cki3 (SPAC1805.05), serine/threonine protein kinase (CK1 family) Cki3: target of metal-dependent deubiquitinase activity, high-throughput mutant phenotype, PMID 26412298
- hem2 (SPAC1805.06c), porphobilinogen synthase Hem2: target of metal-dependent deubiquitinase activity, high-throughput mutant phenotype, PMID 26412298
- ypt3 (SPAC18G6.03), Rab11 family GTPase Ypt3: target of metal-dependent deubiquitinase activity, high-throughput mutant phenotype, PMID 26412298
- mra1 (SPAC18G6.07c), 18S rRNA pseudouridine methyltransferase Mra1: target of metal-dependent deubiquitinase activity, high-throughput mutant phenotype, PMID 26412298
- otu2 (SPAC1952.03), OUT family ubiquitin-specific cysteine protease Otu2: target of metal-dependent deubiquitinase activity, high-throughput mutant phenotype, PMID 26412298
- erg5 (SPAC19A8.04), C-22 sterol desaturase Erg5: target of metal-dependent deubiquitinase activity, high-throughput mutant phenotype, PMID 26412298
- sst4 (SPAC19A8.05c), ESCRT 0 complex subunit sst4: target of metal-dependent deubiquitinase activity, high-throughput mutant phenotype, PMID 26412298
- bgs3 (SPAC19B12.03), cell wall 1,3-beta-glucan synthase catalytic subunit Bgs3: target of metal-dependent deubiquitinase activity, high-throughput mutant phenotype, PMID 26412298
- mce1 (SPAC19G12.05), citrate transporter: target of metal-dependent deubiquitinase activity, high-throughput mutant phenotype, PMID 26412298
- cpy1 (SPAC19G12.10c), vacuolar carboxypeptidase Y: target of metal-dependent deubiquitinase activity, high-throughput mutant phenotype, PMID 26412298
- tpp1 (SPAC19G12.15c), trehalose-6-phosphate phosphatase Tpp1: target of metal-dependent deubiquitinase activity, high-throughput mutant phenotype, PMID 26412298
- rqt4 (SPAC1A6.01c), transcription coactivator Rqt4: target of metal-dependent deubiquitinase activity, high-throughput mutant phenotype, PMID 26412298
- not3 (SPAC1B3.05), CCR4-Not complex subunit Not3/5: target of metal-dependent deubiquitinase activity, high-throughput mutant phenotype, PMID 26412298
- vht1 (SPAC1B3.16c), plasma membrane vitamin H transmembrane transporter Vht1: target of metal-dependent deubiquitinase activity, high-throughput mutant phenotype, PMID 26412298
- gga21 (SPAC1F3.05), adaptin family protein: target of metal-dependent deubiquitinase activity, high-throughput mutant phenotype, PMID 26412298
- pkd2 (SPAC1F7.03), plasma membrane TRP-like calcium ion channel Pkd2: target of metal-dependent deubiquitinase activity, high-throughput mutant phenotype, PMID 26412298
- fio1 (SPAC1F7.08), Fe transporter/Cu oxidase Fio1: target of metal-dependent deubiquitinase activity, high-throughput mutant phenotype, PMID 26412298
- hri1 (SPAC20G4.03c), eIF2 alpha kinase Hri1: target of metal-dependent deubiquitinase activity, high-throughput mutant phenotype, PMID 26412298
- adf1 (SPAC20G4.06c), cofilin: target of metal-dependent deubiquitinase activity, high-throughput mutant phenotype, PMID 26412298
- cdc17 (SPAC20G8.01), ATP-dependent DNA replication ligase Cdc17: target of metal-dependent deubiquitinase activity, high-throughput mutant phenotype, PMID 26412298
- yip5 (SPAC227.06), Rab GTPase-binding protein: target of metal-dependent deubiquitinase activity, high-throughput mutant phenotype, PMID 26412298
- reg1 (SPAC227.15), protein phosphatase regulatory subunit Reg1: target of metal-dependent deubiquitinase activity, high-throughput mutant phenotype, PMID 26412298
- lys3 (SPAC227.18), saccharopine dehydrogenase Lys3: target of metal-dependent deubiquitinase activity, high-throughput mutant phenotype, PMID 26412298
- SPOM_SPAC22F8.05 (SPAC22F8.05), alpha,alpha-trehalose-phosphate synthase: target of metal-dependent deubiquitinase activity, high-throughput mutant phenotype, PMID 26412298
- sec24 (SPAC22F8.08), coincidence detector Sec24/Sfb2 subunit: target of metal-dependent deubiquitinase activity, high-throughput mutant phenotype, PMID 26412298
- ura1 (SPAC22G7.06c), bifunctional carbamoyl-phosphate synthase/aspartate carbamoyltransferase Ura1: target of metal-dependent deubiquitinase activity, high-throughput mutant phenotype, PMID 26412298
- gdi1 (SPAC22H10.12c), GDP dissociation inhibitor Gdi1: target of metal-dependent deubiquitinase activity, high-throughput mutant phenotype, PMID 26412298
- rps102 (SPAC22H12.04c), 40S ribosomal protein eS1: target of metal-dependent deubiquitinase activity, high-throughput mutant phenotype, PMID 26412298
- hpt1 (SPAC23C11.13c), xanthine phosphoribosyltransferase: target of metal-dependent deubiquitinase activity, high-throughput mutant phenotype, PMID 26412298
- pho842 (SPAC23D3.12), inorganic phosphate transporter: target of metal-dependent deubiquitinase activity, high-throughput mutant phenotype, PMID 26412298
- rpb2 (SPAC23G3.01), DNA-directed RNA polymerase II subunit Rpb2: target of metal-dependent deubiquitinase activity, high-throughput mutant phenotype, PMID 26412298
- htr12 (SPAC23G3.12c), serine protease: target of metal-dependent deubiquitinase activity, high-throughput mutant phenotype, PMID 26412298
- ddr48 (SPAC23H3.15c), protein Ddr48: target of metal-dependent deubiquitinase activity, high-throughput mutant phenotype, PMID 26412298
- sty1 (SPAC24B11.06c), mitogen-activated protein kinase Sty1: target of metal-dependent deubiquitinase activity, high-throughput mutant phenotype, PMID 26412298
- dnf2 (SPAC24B11.12c), phospholipid-transporting ATPase: target of metal-dependent deubiquitinase activity, high-throughput mutant phenotype, PMID 26412298
- hem3 (SPAC24B11.13), hydroxymethylbilane synthase: target of metal-dependent deubiquitinase activity, high-throughput mutant phenotype, PMID 26412298
- aco1 (SPAC24C9.06c), aconitate hydratase: target of metal-dependent deubiquitinase activity, high-throughput mutant phenotype, PMID 26412298
- cps1 (SPAC24C9.08), carboxypeptidase: target of metal-dependent deubiquitinase activity, high-throughput mutant phenotype, PMID 26412298
- hxk1 (SPAC24H6.04), hexokinase 1: target of metal-dependent deubiquitinase activity, high-throughput mutant phenotype, PMID 26412298
- zip1 (SPAC25G10.03), DNA-binding transcription factor Zip1: target of metal-dependent deubiquitinase activity, high-throughput mutant phenotype, PMID 26412298
- chc1 (SPAC26A3.05), clathrin heavy chain Chc1: target of metal-dependent deubiquitinase activity, high-throughput mutant phenotype, PMID 26412298
- dsk2 (SPAC26A3.16), ubiquitin domain-containing protein Dsk2: target of metal-dependent deubiquitinase activity, high-throughput mutant phenotype, PMID 26412298
- pda1 (SPAC26F1.03), pyruvate dehydrogenase e1 component alpha subunit Pda1: target of metal-dependent deubiquitinase activity, high-throughput mutant phenotype, PMID 26412298
- SPOM_SPAC26H5.09C (SPAC26H5.09c), gfo/idh/mocA family oxidoreductase: target of metal-dependent deubiquitinase activity, high-throughput mutant phenotype, PMID 26412298
- yih1 (SPAC27E2.02), protein Yih1: target of metal-dependent deubiquitinase activity, high-throughput mutant phenotype, PMID 26412298
- cbf5 (SPAC29A4.04c), pseudouridylate synthase Cbf5: target of metal-dependent deubiquitinase activity, high-throughput mutant phenotype, PMID 26412298
- srs1 (SPAC29A4.15), serine--tRNA (Ser) ligase Srs1: target of metal-dependent deubiquitinase activity, high-throughput mutant phenotype, PMID 26412298
- cao1 (SPAC2E1P3.04), Cu(2+) amine oxidase Cao1: target of metal-dependent deubiquitinase activity, high-throughput mutant phenotype, PMID 26412298
- tif5 (SPAC2F7.05c), translation initiation factor Tif5: target of metal-dependent deubiquitinase activity, high-throughput mutant phenotype, PMID 26412298
- ptc3 (SPAC2G11.07c), protein phosphatase PP2C catalytic subunit Ptc3: target of metal-dependent deubiquitinase activity, high-throughput mutant phenotype, PMID 26412298
- abc4 (SPAC30.04c), vacuolar phytochelatin and glutathione S-conjugate ABC family transmembrane transporter Abc4: target of metal-dependent deubiquitinase activity, high-throughput mutant phenotype, PMID 26412298
- rod1 (SPAC31A2.12), arrestin/PY protein 1: target of metal-dependent deubiquitinase activity, high-throughput mutant phenotype, PMID 26412298
- rps1001 (SPAC31G5.17c), 40S ribosomal protein eS10: target of metal-dependent deubiquitinase activity, high-throughput mutant phenotype, PMID 26412298
- pup2 (SPAC323.02c), proteasome core particle subunit alpha 5 Pup2: target of metal-dependent deubiquitinase activity, high-throughput mutant phenotype, PMID 26412298
- tps1 (SPAC328.03), alpha,alpha-trehalose-phosphate synthase (UDP-forming): target of metal-dependent deubiquitinase activity, high-throughput mutant phenotype, PMID 26412298
- SPOM_SPAC32A11.02C (SPAC32A11.02c), uncharacterized protein: target of metal-dependent deubiquitinase activity, high-throughput mutant phenotype, PMID 26412298
- dpe1 (SPAC3A11.10c), dipeptidyl peptidase: target of metal-dependent deubiquitinase activity, high-throughput mutant phenotype, PMID 26412298
- tip1 (SPAC3C7.12), CLIP170 family protein Tip1: target of metal-dependent deubiquitinase activity, high-throughput mutant phenotype, PMID 26412298
- obr1 (SPAC3C7.14c), NAD(P)H dehydrogenase (quinone): target of metal-dependent deubiquitinase activity, high-throughput mutant phenotype, PMID 26412298
- gsa1 (SPAC3F10.04), glutathione synthetase large and small subunit Gsa1: target of metal-dependent deubiquitinase activity, high-throughput mutant phenotype, PMID 26412298
- abc2 (SPAC3F10.11c), ATP-binding cassette glutathione S-conjugate transporter Abc2: target of metal-dependent deubiquitinase activity, high-throughput mutant phenotype, PMID 26412298
- SPOM_SPAC3F10.16C (SPAC3F10.16c), HSR1-like GTP-binding protein: target of metal-dependent deubiquitinase activity, high-throughput mutant phenotype, PMID 26412298
- spa2 (SPAC3G9.05), GTPase-activating protein: target of metal-dependent deubiquitinase activity, high-throughput mutant phenotype, PMID 26412298
- tif211 (SPAC3G9.09c), translation initiation factor eIF2 subunit alpha: target of metal-dependent deubiquitinase activity, high-throughput mutant phenotype, PMID 26412298
- pdc201 (SPAC3G9.11c), pyruvate decarboxylase: target of metal-dependent deubiquitinase activity, high-throughput mutant phenotype, PMID 26412298
- ste24 (SPAC3H1.05), zinc metalloprotease Ste24: target of metal-dependent deubiquitinase activity, high-throughput mutant phenotype, PMID 26412298
- csr102 (SPAC3H8.02), sec14 cytosolic factor family phosphatidylinositol transporter: target of metal-dependent deubiquitinase activity, high-throughput mutant phenotype, PMID 26412298
- aur1 (SPAC3H8.06), inositol phosphorylceramide synthase Aur1: target of metal-dependent deubiquitinase activity, high-throughput mutant phenotype, PMID 26412298
- SPOM_SPAC4A8.14 (SPAC4A8.14), ribose-phosphate pyrophosphokinase: target of metal-dependent deubiquitinase activity, high-throughput mutant phenotype, PMID 26412298
- SPOM_SPAC4C5.03 (SPAC4C5.03), multispanning membrane protein, CTNS/PQ domain protein: target of metal-dependent deubiquitinase activity, high-throughput mutant phenotype, PMID 26412298
- pgc1 (SPAC4D7.02c), glycerophosphoryl diester phosphodiesterase: target of metal-dependent deubiquitinase activity, high-throughput mutant phenotype, PMID 26412298
- grx1 (SPAC4F10.20), glutaredoxin Grx1: target of metal-dependent deubiquitinase activity, high-throughput mutant phenotype, PMID 26412298
- gos1 (SPAC4G8.10), SNARE protein Gos1: target of metal-dependent deubiquitinase activity, high-throughput mutant phenotype, PMID 26412298
- rpc2 (SPAC4G9.08c), DNA-directed RNA polymerase III core subunit Rpc2: target of metal-dependent deubiquitinase activity, high-throughput mutant phenotype, PMID 26412298
- SPOM_SPAC56E4.03 (SPAC56E4.03), aromatic aminotransferase: target of metal-dependent deubiquitinase activity, high-throughput mutant phenotype, PMID 26412298
- cut6 (SPAC56E4.04c), acetyl-CoA/biotin carboxylase: target of metal-dependent deubiquitinase activity, high-throughput mutant phenotype, PMID 26412298
- ura3 (SPAC57A10.12c), dihydroorotate dehydrogenase: target of metal-dependent deubiquitinase activity, high-throughput mutant phenotype, PMID 26412298
- rnf13 (SPAC57A7.09), RING finger protein: target of metal-dependent deubiquitinase activity, high-throughput mutant phenotype, PMID 26412298
- ssz1 (SPAC57A7.12), heat shock protein Ssz1: target of metal-dependent deubiquitinase activity, high-throughput mutant phenotype, PMID 26412298
- rpn9 (SPAC607.05), 19S proteasome regulatory subunit Rpn9: target of metal-dependent deubiquitinase activity, high-throughput mutant phenotype, PMID 26412298
- acp2 (SPAC631.01c), F-actin-capping protein beta subunit acp2: target of metal-dependent deubiquitinase activity, high-throughput mutant phenotype, PMID 26412298
- gmh5 (SPAC637.06), alpha-1,2-galactosyltransferase: target of metal-dependent deubiquitinase activity, high-throughput mutant phenotype, PMID 26412298
- slm1 (SPAC637.13c), cytoskeletal signaling protein: target of metal-dependent deubiquitinase activity, high-throughput mutant phenotype, PMID 26412298
- SPOM_SPAC644.13C (SPAC644.13c), Rab GTPase-binding protein: target of metal-dependent deubiquitinase activity, high-throughput mutant phenotype, PMID 26412298
- gst3 (SPAC688.04c), glutathione S-transferase Gst3: target of metal-dependent deubiquitinase activity, high-throughput mutant phenotype, PMID 26412298
- pqr1 (SPAC6B12.07c), ubiquitin-protein ligase E3: target of metal-dependent deubiquitinase activity, high-throughput mutant phenotype, PMID 26412298
- cit1 (SPAC6C3.04), citrate synthase Cit1: target of metal-dependent deubiquitinase activity, high-throughput mutant phenotype, PMID 26412298
- fsv1 (SPAC6F12.03c), SNARE Stx8: target of metal-dependent deubiquitinase activity, high-throughput mutant phenotype, PMID 26412298
- ade3 (SPAC6F12.10c), phosphoribosylformylglycinamidine synthase Ade3: target of metal-dependent deubiquitinase activity, high-throughput mutant phenotype, PMID 26412298
- par2 (SPAC6F12.12), serine/threonine protein phosphatase PP2A regulatory subunit B-56 Par2: target of metal-dependent deubiquitinase activity, high-throughput mutant phenotype, PMID 26412298
- fps1 (SPAC6F12.13c), geranyltranstransferase Fps1: target of metal-dependent deubiquitinase activity, high-throughput mutant phenotype, PMID 26412298
- arc2 (SPAC6F6.10c), ARP2/3 actin-organizing complex subunit Arc34: target of metal-dependent deubiquitinase activity, high-throughput mutant phenotype, PMID 26412298
- ypt5 (SPAC6F6.15), GTPase Ypt5: target of metal-dependent deubiquitinase activity, high-throughput mutant phenotype, PMID 26412298
- syb1 (SPAC6G9.11), synaptobrevin family receptor: target of metal-dependent deubiquitinase activity, high-throughput mutant phenotype, PMID 26412298
- cfr1 (SPAC6G9.12), CHS5-like protein Cfr1: target of metal-dependent deubiquitinase activity, high-throughput mutant phenotype, PMID 26412298
- slf1 (SPAC821.03c), protein Slf1: target of metal-dependent deubiquitinase activity, high-throughput mutant phenotype, PMID 26412298
- ppk15 (SPAC823.03), serine/threonine protein kinase Ppk15: target of metal-dependent deubiquitinase activity, high-throughput mutant phenotype, PMID 26412298
- sul2 (SPAC869.05c), sulfate transporter: target of metal-dependent deubiquitinase activity, high-throughput mutant phenotype, PMID 26412298
- cgs1 (SPAC8C9.03), cAMP-dependent protein kinase regulatory subunit Cgs1: target of metal-dependent deubiquitinase activity, high-throughput mutant phenotype, PMID 26412298
- rad24 (SPAC8E11.02c), 14-3-3 protein Rad24: target of metal-dependent deubiquitinase activity, high-throughput mutant phenotype, PMID 26412298
- pvg1 (SPAC8F11.10c), Golgi pyruvyl transferase Pvg1: target of metal-dependent deubiquitinase activity, high-throughput mutant phenotype, PMID 26412298
- SPOM_SPAC9E9.04 (SPAC9E9.04), bcap family protein: target of metal-dependent deubiquitinase activity, high-throughput mutant phenotype, PMID 26412298
- ypt2 (SPAC9E9.07c), GTPase Ypt2: target of metal-dependent deubiquitinase activity, high-throughput mutant phenotype, PMID 26412298
- plr1 (SPAC9E9.11), pyridoxal reductase Plr1: target of metal-dependent deubiquitinase activity, high-throughput mutant phenotype, PMID 26412298
- SPOM_SPAC9E9.15 (SPAC9E9.15), protein CIA30: target of metal-dependent deubiquitinase activity, high-throughput mutant phenotype, PMID 26412298
- rpl3001 (SPAC9G1.03c), 60S ribosomal protein eL30: target of metal-dependent deubiquitinase activity, high-throughput mutant phenotype, PMID 26412298
- gor1 (SPACUNK4.10), glyoxylate reductase: target of metal-dependent deubiquitinase activity, high-throughput mutant phenotype, PMID 26412298
- tps3 (SPACUNK4.16c), alpha,alpha-trehalose-phosphate synthase: target of metal-dependent deubiquitinase activity, high-throughput mutant phenotype, PMID 26412298
- lys1 (SPAP7G5.04c), aminoadipate-semialdehyde dehydrogenase: target of metal-dependent deubiquitinase activity, high-throughput mutant phenotype, PMID 26412298
- SPOM_SPAPB17E12.14C (SPAPB17E12.14c), 6-phosphofructo-2-kinase: target of metal-dependent deubiquitinase activity, high-throughput mutant phenotype, PMID 26412298
- alo1 (SPAPB1A10.12c), D-arabinono-1,4-lactone oxidase: target of metal-dependent deubiquitinase activity, high-throughput mutant phenotype, PMID 26412298
- SPOM_SPAPB1E7.08C (SPAPB1E7.08c), transporter: target of metal-dependent deubiquitinase activity, high-throughput mutant phenotype, PMID 26412298
- ogm2 (SPAPB1E7.09), protein O-mannosyltransferase Ogm2: target of metal-dependent deubiquitinase activity, high-throughput mutant phenotype, PMID 26412298
- SPOM_SPAPB24D3.08C (SPAPB24D3.08c), NADP-dependent oxidoreductase: target of metal-dependent deubiquitinase activity, high-throughput mutant phenotype, PMID 26412298
- pmc1 (SPAPB2B4.04c), P2 type calcium transporting P-type ATPase Pmc1: target of metal-dependent deubiquitinase activity, high-throughput mutant phenotype, PMID 26412298
- rpn502 (SPAPB8E5.02c), 19S proteasome regulatory subunit Rpn502: target of metal-dependent deubiquitinase activity, high-throughput mutant phenotype, PMID 26412298
- SPOM_SPBC106.03 (SPBC106.03), steroid dehydrogenase: target of metal-dependent deubiquitinase activity, high-throughput mutant phenotype, PMID 26412298
- hht3 (SPBC1105.11c), histone H3 h3.3: target of metal-dependent deubiquitinase activity, high-throughput mutant phenotype, PMID 26412298
- ubc4 (SPBC119.02), ubiquitin-conjugating enzyme Ubc4: target of metal-dependent deubiquitinase activity, high-throughput mutant phenotype, PMID 26412298
- cmt1 (SPBC119.03), catechol O-methyltransferase 1: target of metal-dependent deubiquitinase activity, high-throughput mutant phenotype, PMID 26412298
- dug1 (SPBC1198.08), dipeptidase Dug1: target of metal-dependent deubiquitinase activity, high-throughput mutant phenotype, PMID 26412298
- ivn1 (SPBC11B10.07c), aminophospholipid translocase regulatory protein Ivn1: target of metal-dependent deubiquitinase activity, high-throughput mutant phenotype, PMID 26412298
- imp2 (SPBC11C11.02), F-BAR domain protein Imp2: target of metal-dependent deubiquitinase activity, high-throughput mutant phenotype, PMID 26412298
- rpl502 (SPBC11C11.09c), 60S ribosomal protein L5: target of metal-dependent deubiquitinase activity, high-throughput mutant phenotype, PMID 26412298
- spi1 (SPBC1289.03c), Ran GTPase Spi1: target of metal-dependent deubiquitinase activity, high-throughput mutant phenotype, PMID 26412298
- pob1 (SPBC1289.04c), Boi family protein: target of metal-dependent deubiquitinase activity, high-throughput mutant phenotype, PMID 26412298
- SPOM_SPBC12C2.04 (SPBC12C2.04), NAD-binding dehydrogenase family protein: target of metal-dependent deubiquitinase activity, high-throughput mutant phenotype, PMID 26412298
- gfa1 (SPBC12C2.11), glutamine-fructose-6-phosphate transaminase: target of metal-dependent deubiquitinase activity, high-throughput mutant phenotype, PMID 26412298
- ptr2 (SPBC13A2.04c), PTR family peptide transporter: target of metal-dependent deubiquitinase activity, high-throughput mutant phenotype, PMID 26412298
- myo1 (SPBC146.13c), myosin I myo1: target of metal-dependent deubiquitinase activity, high-throughput mutant phenotype, PMID 26412298
- trp1 (SPBC1539.09c), anthranilate synthase component II: target of metal-dependent deubiquitinase activity, high-throughput mutant phenotype, PMID 26412298
- SPOM_SPBC15C4.06C (SPBC15C4.06c), ubiquitin-protein ligase E3: target of metal-dependent deubiquitinase activity, high-throughput mutant phenotype, PMID 26412298
- pgi1 (SPBC1604.05), glucose-6-phosphate isomerase: target of metal-dependent deubiquitinase activity, high-throughput mutant phenotype, PMID 26412298
- SPOM_SPBC1604.12 (SPBC1604.12), uncharacterized protein: target of metal-dependent deubiquitinase activity, high-throughput mutant phenotype, PMID 26412298
- tea2 (SPBC1604.20c), kinesin family plus-end directed microtubule motor Tea2: target of metal-dependent deubiquitinase activity, high-throughput mutant phenotype, PMID 26412298
- pho841 (SPBC1683.01), inorganic phosphate transporter Pho841: target of metal-dependent deubiquitinase activity, high-throughput mutant phenotype, PMID 26412298
- ght4 (SPBC1683.08), hexose transporter Ght4: target of metal-dependent deubiquitinase activity, high-throughput mutant phenotype, PMID 26412298
- rps27 (SPBC1685.10), 40S ribosomal protein eS27: target of metal-dependent deubiquitinase activity, high-throughput mutant phenotype, PMID 26412298
